Triacylglycerol (18:1(9Z)/18:1(9Z)/18:1(9Z)) (cpd30602) in ModelSEED biochemistry

Formed in:
- Oleoyl-CoA + 1,2-Diacyl-sn-glycerol (1,2-di-(9Z)-octadecenoyl, 18:1(9Z)/18:1(9Z)) <=> CoA + Triacylglycerol (18:1(9Z)/18:1(9Z)/18:1(9Z)) (rxn34838)
- 1-Hexadecanoyl-2-(9Z-octadecenoyl)-sn-glycero-3-phosphate + 1,2-Diacyl-sn-glycerol (1,2-di-(9Z)-octadecenoyl, 18:1(9Z)/18:1(9Z)) <=> 1-hexadecanoyl-sn-glycerol 3-phosphate + Triacylglycerol (18:1(9Z)/18:1(9Z)/18:1(9Z)) (rxn35080)
- 1,2-Diacyl-sn-glycerol (1,2-di-(9Z)-octadecenoyl, 18:1(9Z)/18:1(9Z)) + 1-octadecanoyl,2-(9Z)-octadecenoyl-sn-glycerol 3-phosphate <=> 1-octadecanoyl-sn-glycerol 3-phosphate + Triacylglycerol (18:1(9Z)/18:1(9Z)/18:1(9Z)) (rxn35081)
- 1,2-Diacyl-sn-glycerol (1,2-di-(9Z)-octadecenoyl, 18:1(9Z)/18:1(9Z)) + 1-(11Z)-octadecenoyl,2-(9Z)-octadecenoyl-sn-glycerol 3-phosphate <=> 1-octadec-11-enoyl-sn-glycerol 3-phosphate + Triacylglycerol (18:1(9Z)/18:1(9Z)/18:1(9Z)) (rxn35082)
- 1,2-Diacyl-sn-glycerol (1,2-di-(9Z)-octadecenoyl, 18:1(9Z)/18:1(9Z)) + 1,2-di-(9Z)-octadecenoyl-sn-glycerol 3-phosphate <=> 1-octadec-9-enoyl-sn-glycerol 3-phosphate + Triacylglycerol (18:1(9Z)/18:1(9Z)/18:1(9Z)) (rxn35083)
Consumed in:
- H2O + Triacylglycerol (18:1(9Z)/18:1(9Z)/18:1(9Z)) <=> H+ + 1,2-Diacyl-sn-glycerol (1,2-di-(9Z)-octadecenoyl, 18:1(9Z)/18:1(9Z)) + octadecenoate (18:1(9Z)) (rxn35132)